RAC1: innate immunity interactions
Curated in InnateDB. Organism: Homo sapiens.

- Complex of 3 interactors (physical association). anti bait coimmunoprecipitation, monocyte, peripheral blood, PMID 18684957
- Complex of 3 interactors (physical association). pull down, PMID 11260256
- Complex of 3 interactors (physical association). pull down, PMID 15642721
- EED interacts with RAC1 (physical association). anti bait coimmunoprecipitation, epithelial cell, prostate gland, PMID 24457600; affinity chromatography technology, PMID 24457600
- NOD2 interacts with RAC1 (physical association). anti bait coimmunoprecipitation, monocyte, peripheral blood, PMID 18684957
- NOXA1 interacts with RAC1 (physical association). affinity chromatography technology, PMID 20110267
- PAK1 interacts with RAC1 (physical association). pull down, PMID 11950930; two hybrid, PMID 9032259; pull down, neutrophil, PMID 10224076; two hybrid, PMID 20936779; pull down, PMID 12879077; pull down, PMID 9535855; pull down, PMID 12650940; pull down, PMID 22117219; affinity chromatography technology, PMID 15735674; affinity chromatography technology, PMID 15975516; affinity chromatography technology, PMID 15864311; affinity chromatography technology, PMID 15652748; affinity chromatography technology, PMID 12944407
- PARD6G interacts with RAC1 (physical association). two hybrid, PMID 11260256; pull down, PMID 11260256
- RAC1 interacts with ARHGDIA (physical association). affinity chromatography technology, PMID 17353931; pull down, PMID 17245428; two hybrid, PMID 11368848; affinity chromatography technology, PMID 22393046; two hybrid, PMID 21900206; pull down, PMID 22157745; anti tag coimmunoprecipitation, PMID 22157745
- RAC1 interacts with ARHGEF7 (physical association). anti bait coimmunoprecipitation, monocyte, peripheral blood, PMID 18684957; pull down, PMID 16492808
- RAC1 interacts with IL18RAP (physical association). pull down, epithelial cell, embryonic kidney cell line, PMID 18003981
- RAC1 interacts with IQGAP1 (physical association). affinity chromatography technology, PMID 12110184; affinity chromatography technology, PMID 8670801; anti bait coimmunoprecipitation, endothelial cell, umbilical vein endothelial cell line, PMID 15217908
- RAC1 interacts with PARD6A (physical association). two hybrid, PMID 11260256; pull down, PMID 11260256; affinity chromatography technology, PMID 10873802
- RAC1 interacts with PARD6B (physical association). two hybrid, PMID 11260256; pull down, PMID 11260256
- RAC1 interacts with PRKCZ (physical association). anti tag coimmunoprecipitation, fibroblast, kidney, PMID 10873802
- RAC1 interacts with Pak3 (phosphorylation; RAC1 as stimulator). protein kinase assay, PMID 7559398
- RAC1 interacts with SH3RF1 (physical association). pull down, PMID 17535800; affinity chromatography technology, PMID 22128169
- RAC1 interacts with Tnfaip8l2 (physical association). anti tag coimmunoprecipitation, epithelial cell, embryonic kidney cell line, PMID 22949657
- RAC1 physically interacts with IL1R1 (physical interaction). coimmunoprecipitation, epithelial cell, breast adenocarcinoma cell line, PMID 16354686
- RAC1 physically interacts with MYD88 (physical interaction). anti tag coimmunoprecipitation, kidney cell line, PMID 11416133; pull down, PMID 11416133
- RAC1 physically interacts with NOD2 (physical interaction). coimmunoprecipitation, epithelial cell, colonic adenocarcinoma cell line, PMID 17356065
- RAC1 physically interacts with Pak3 (physical interaction). pull down, PMID 7559398
- RAC1 physically interacts with RAP1GDS1 (physical interaction). two hybrid, PMID 11948427; two hybrid, PMID 20936779
- RAC1 physically interacts with RELB (physical interaction). anti tag coimmunoprecipitation, epithelial cell, colorectal adenocarcinoma cell line, PMID 16551621
- RAC1 physically interacts with S100A8 (physical interaction). pull down, PMID 15642721
- RAC1 physically interacts with S100A9 (physical interaction). pull down, PMID 15642721
- RAC1 physically interacts with TLR2 (physical interaction). gst pull down, PMID 11101877
- RAC1 physically interacts with Tnfaip8l2 (physical interaction). anti tag coimmunoprecipitation, PMID 22949657
- RGL2 physically interacts with RAC1 (physical interaction). two hybrid, PMID 8939933